RHEA:26297: thiazole synthase (part 1 of 2)

Enzyme classification: EC 2.8.1.10, thiazole synthase
Equation: [ThiS sulfur-carrier protein]-C-terminal-Gly-aminoethanethioate + 2-iminoacetate + 1-deoxy-D-xylulose 5-phosphate = [ThiS sulfur-carrier protein]-C-terminal Gly-Gly + 2-[(2R,5Z)-2-carboxy-4-methylthiazol-5(2H)-ylidene]ethyl phosphate + 2 H2O + H(+)
Left side:
- [ThiS sulfur-carrier protein]-C-terminal-Gly-aminoethanethioate: GENERIC:19908; reactive part C-terminal N-glycylaminoethanethioate residue (CHEBI:232372)
- 2-iminoacetate [dehydroglycine zwitterion]: CHEBI:77846; formula C2H3NO2, charge 0; SMILES [NH2+]=CC(=O)[O-]
- 1-deoxy-D-xylulose 5-phosphate [1-deoxy-D-xylulose 5-phosphate(2−)]: CHEBI:57792; formula C5H9O7P, charge -2; SMILES CC(=O)[C@@H](O)[C@H](O)COP(=O)([O-])[O-]
Right side:
- [ThiS sulfur-carrier protein]-C-terminal Gly-Gly: GENERIC:12909; reactive part C-terminal Gly-Gly residue (CHEBI:90778)
- 2-[(2R,5Z)-2-carboxy-4-methylthiazol-5(2H)-ylidene]ethyl phosphate [(R,Z)- 2-carboxylato-4-methyl-5-[(2-phosphonatooxy)ethylidene]-2,5-dihydrothiazole(3−)]: CHEBI:62899; formula C7H7NO6PS, charge -3; SMILES CC1=N[C@@H](C(=O)[O-])S/C1=C\COP(=O)([O-])[O-]
- H(+) [hydron]: CHEBI:15378; formula H, charge 1; SMILES [H+]
- 2 x H2O [water]: CHEBI:15377; formula H2O, charge 0; SMILES O
Reaction SMILES (left to right): *NCC(=O)NCC(=O)[S-].[NH2+]=CC(=O)[O-].CC(=O)[C@@H](O)[C@H](O)COP(=O)([O-])[O-]>>*NCC(=O)NCC(=O)[O-].CC1=N[C@@H](C(=O)[O-])S/C1=C\COP(=O)([O-])[O-].[H]O[H].[H]O[H].[H+]
Status: approved, chemically balanced.
Gene Ontology function: GO:1990107 thiazole synthase activity
Cross-references: MetaCyc THIAZOLSYN2-RXN; KEGG R10247

Enzymes curated in Swiss-Prot (399 proteins, 398 organisms):
- Bacillus subtilis (strain 168): thiG, Thiazole synthase (O31618; experimental; PMID:14567704)
- Acaryochloris marina (strain MBIC 11017): thiG, Thiazole synthase (B0C390; by sequence model)
- Acetivibrio thermocellus (strain ATCC 27405 / DSM 1237 / JCM 9322 / NBRC 103400 / NCIMB 10682 / NRRL B-4536 / VPI 7372) (Clostridium thermocellum): thiG, Thiazole synthase (A3DD04; by sequence model)
- Acidithiobacillus ferrooxidans (strain ATCC 23270 / DSM 14882 / CIP 104768 / NCIMB 8455) (Ferrobacillus ferrooxidans (strain ATCC 23270)): thiG, Thiazole synthase (B7J5U0; by sequence model)
- Acidithiobacillus ferrooxidans (strain ATCC 53993 / BNL-5-31) (Leptospirillum ferrooxidans (ATCC 53993)): thiG, Thiazole synthase (B5ENK9; by sequence model)
- Acinetobacter baumannii (strain AB0057): thiG, Thiazole synthase (B7I2M9; by sequence model)
- Acinetobacter baumannii (strain AB307-0294): thiG, Thiazole synthase (B7GZV4; by sequence model)
- Acinetobacter baumannii (strain ACICU): thiG, Thiazole synthase (B2HUU9; by sequence model)
- Acinetobacter baumannii (strain ATCC 17978 / DSM 105126 / CIP 53.77 / LMG 1025 / NCDC KC755 / 5377): thiG, Thiazole synthase (A3M6Z4; by sequence model)
- Acinetobacter baumannii (strain AYE): thiG, Thiazole synthase (B0V876; by sequence model)
- Acinetobacter baumannii (strain SDF): thiG, Thiazole synthase (B0VKA4; by sequence model)
- Acinetobacter baylyi (strain ATCC 33305 / BD413 / ADP1): thiG, Thiazole synthase (Q6FCN1; by sequence model)
- Aeromonas salmonicida (strain A449): thiG, Thiazole synthase (A4SSI2; by sequence model)
- Agrobacterium fabrum (strain C58 / ATCC 33970) (Agrobacterium tumefaciens (strain C58)): thiG, Thiazole synthase (Q8UCD2; by sequence model)
- Aliarcobacter butzleri (strain RM4018) (Arcobacter butzleri): thiG, Thiazole synthase (A8ER78; by sequence model)
- Aliivibrio fischeri (strain ATCC 700601 / ES114) (Vibrio fischeri): thiG, Thiazole synthase (Q5E8W6; by sequence model)
- Aliivibrio fischeri (strain MJ11) (Vibrio fischeri): thiG, Thiazole synthase (B5FF70; by sequence model)
- Aliivibrio salmonicida (strain LFI1238) (Vibrio salmonicida (strain LFI1238)): thiG, Thiazole synthase (B6EGV5; by sequence model)
- Alkalilimnicola ehrlichii (strain ATCC BAA-1101 / DSM 17681 / MLHE-1): thiG, Thiazole synthase (Q0ACP4; by sequence model)
- Alkaliphilus metalliredigens (strain QYMF): thiG, Thiazole synthase (A6TVU7; by sequence model)
- Alteromonas mediterranea (strain DSM 17117 / CIP 110805 / LMG 28347 / Deep ecotype): thiG, Thiazole synthase (B4S2W0; by sequence model)
- Anaeromyxobacter dehalogenans (strain 2CP-C): thiG, Thiazole synthase (Q2IKW1; by sequence model)
- Anaeromyxobacter dehalogenans (strain ATCC BAA-258 / DSM 21875 / 2CP-1): thiG, Thiazole synthase (B8JH75; by sequence model)
- Anaeromyxobacter sp. (strain Fw109-5): thiG, Thiazole synthase (A7HA08; by sequence model)
- Anaeromyxobacter sp. (strain K): thiG, Thiazole synthase (B4UIG2; by sequence model)
- Anoxybacillus flavithermus (strain DSM 21510 / WK1): thiG, Thiazole synthase (B7GEY2; by sequence model)
- Aquifex aeolicus (strain VF5): thiG, Thiazole synthase (O67926; by sequence model)
- Aromatoleum aromaticum (strain DSM 19018 / LMG 30748 / EbN1) (Azoarcus sp. (strain EbN1)): thiG, Thiazole synthase (Q5P5J1; by sequence model)
- Azoarcus olearius: thiG, Thiazole synthase (A1KCM9; by sequence model)
- Azorhizobium caulinodans (strain ATCC 43989 / DSM 5975 / JCM 20966 / LMG 6465 / NBRC 14845 / NCIMB 13405 / ORS 571): thiG, Thiazole synthase (A8IEY6; by sequence model)
- Azotobacter vinelandii (strain DJ / ATCC BAA-1303): thiG, Thiazole synthase (C1DI61; by sequence model)
- Bacillus anthracis: thiG, Thiazole synthase (Q81UX4; by sequence model)
- Bacillus anthracis (strain A0248): thiG, Thiazole synthase (C3P0L4; by sequence model)
- Bacillus anthracis (strain CDC 684 / NRRL 3495): thiG, Thiazole synthase (C3LFA6; by sequence model)
- Bacillus cereus (strain 03BB102): thiG, Thiazole synthase (C1EYJ3; by sequence model)
- Bacillus cereus (strain AH187): thiG, Thiazole synthase (B7HWF4; by sequence model)
- Bacillus cereus (strain AH820): thiG, Thiazole synthase (B7JRB1; by sequence model)
- Bacillus cereus (strain ATCC 10987 / NRS 248): thiG, Thiazole synthase (Q73DB1; by sequence model)
- Bacillus cereus (strain ATCC 14579 / DSM 31 / CCUG 7414 / JCM 2152 / NBRC 15305 / NCIMB 9373 / NCTC 2599 / NRRL B-3711): thiG, Thiazole synthase (Q81HQ5; by sequence model)
- Bacillus cereus (strain B4264): thiG, Thiazole synthase (B7HDF2; by sequence model)
- Bacillus cereus (strain G9842): thiG, Thiazole synthase (B7IY02; by sequence model)
- Bacillus cereus (strain Q1): thiG, Thiazole synthase (B9J523; by sequence model)
- Bacillus cereus (strain ZK / E33L): thiG, Thiazole synthase (Q63FR5; by sequence model)
- Bacillus cytotoxicus (strain DSM 22905 / CIP 110041 / 391-98 / NVH 391-98): thiG, Thiazole synthase (A7GLF8; by sequence model)
- Bacillus licheniformis (strain ATCC 14580 / DSM 13 / JCM 2505 / CCUG 7422 / NBRC 12200 / NCIMB 9375 / NCTC 10341 / NRRL NRS-1264 / Gibson 46): thiG, Thiazole synthase (Q65L94; by sequence model)
- Bacillus mycoides (strain KBAB4) (Bacillus weihenstephanensis): thiG, Thiazole synthase (A9VFL4; by sequence model)
- Bacillus pumilus (strain SAFR-032): thiG, Thiazole synthase (A8FC15; by sequence model)
- Bacillus thuringiensis (strain Al Hakam): thiG, Thiazole synthase (A0RA08; by sequence model)
- Bacillus thuringiensis subsp. konkukian (strain 97-27): thiG, Thiazole synthase (Q6HN84; by sequence model)
- Bacillus velezensis (strain DSM 23117 / BGSC 10A6 / LMG 26770 / FZB42) (Bacillus amyloliquefaciens subsp. plantarum): thiG, Thiazole synthase (A7Z3F8; by sequence model)
- Bacteroides fragilis (strain ATCC 25285 / DSM 2151 / CCUG 4856 / JCM 11019 / LMG 10263 / NCTC 9343 / Onslow / VPI 2553 / EN-2): thiG, Thiazole synthase (Q5LCA6; by sequence model)
- Bacteroides fragilis (strain YCH46): thiG, Thiazole synthase (Q64TA0; by sequence model)
- Bacteroides thetaiotaomicron (strain ATCC 29148 / DSM 2079 / JCM 5827 / CCUG 10774 / NCTC 10582 / VPI-5482 / E50): thiG, Thiazole synthase (Q8AA14; by sequence model)
- Bartonella bacilliformis (strain ATCC 35685 / KC583 / Herrer 020/F12,63): thiG, Thiazole synthase (A1US08; by sequence model)
- Bartonella henselae (strain ATCC 49882 / DSM 28221 / CCUG 30454 / Houston 1) (Rochalimaea henselae): thiG, Thiazole synthase (Q6G480; by sequence model)
- Bartonella quintana (strain Toulouse) (Rochalimaea quintana): thiG, Thiazole synthase (Q6G0A2; by sequence model)
- Bartonella tribocorum (strain DSM 28219 / CCUG 45778 / CIP 105476 / IBS 506): thiG, Thiazole synthase (A9IRH0; by sequence model)
- Baumannia cicadellinicola subsp. Homalodisca coagulata: thiG, Thiazole synthase (Q1LU41; by sequence model)
- Bifidobacterium longum (strain NCC 2705): thiG, Thiazole synthase (Q8G5F6; by sequence model)
- Bordetella avium (strain 197N): thiG, Thiazole synthase (Q2KUI1; by sequence model)
- Bordetella bronchiseptica (strain ATCC BAA-588 / NCTC 13252 / RB50) (Alcaligenes bronchisepticus): thiG, Thiazole synthase (Q7WF21; by sequence model)
- Bordetella parapertussis (strain 12822 / ATCC BAA-587 / NCTC 13253): thiG, Thiazole synthase (Q7W3P5; by sequence model)
- Bordetella pertussis (strain Tohama I / ATCC BAA-589 / NCTC 13251): thiG, Thiazole synthase (Q7VTE5; by sequence model)
- Bradyrhizobium diazoefficiens (strain JCM 10833 / BCRC 13528 / IAM 13628 / NBRC 14792 / USDA 110): thiG, Thiazole synthase (Q89FP2; by sequence model)
- Bradyrhizobium sp. (strain BTAi1 / ATCC BAA-1182): thiG, Thiazole synthase (A5EPQ3; by sequence model)
- Bradyrhizobium sp. (strain ORS 278): thiG, Thiazole synthase (A4YZQ4; by sequence model)
- Brucella abortus (strain 2308): thiG, Thiazole synthase (Q2YP58; by sequence model)
- Brucella abortus (strain S19): thiG, Thiazole synthase (B2S8J9; by sequence model)
- Brucella abortus biovar 1 (strain 9-941): thiG, Thiazole synthase (Q57FG5; by sequence model)
- Brucella anthropi (strain ATCC 49188 / DSM 6882 / CCUG 24695 / JCM 21032 / LMG 3331 / NBRC 15819 / NCTC 12168 / Alc 37) (Ochrobactrum anthropi): thiG, Thiazole synthase (A6WVK9; by sequence model)
- Brucella canis (strain ATCC 23365 / NCTC 10854 / RM-666): thiG, Thiazole synthase (A9M7F3; by sequence model)
- Brucella melitensis biotype 1 (strain ATCC 23456 / CCUG 17765 / NCTC 10094 / 16M): thiG, Thiazole synthase (Q8YEZ2; by sequence model)
- Brucella melitensis biotype 2 (strain ATCC 23457): thiG, Thiazole synthase (C0RGR3; by sequence model)
- Brucella ovis (strain ATCC 25840 / 63/290 / NCTC 10512): thiG, Thiazole synthase (A5VNE4; by sequence model)
- Brucella suis (strain ATCC 23445 / NCTC 10510): thiG, Thiazole synthase (B0CJ70; by sequence model)
- Brucella suis biovar 1 (strain 1330): thiG, Thiazole synthase (Q8G2U9; by sequence model)
- Burkholderia lata (strain ATCC 17760 / DSM 23089 / LMG 22485 / NCIMB 9086 / R18194 / 383): thiG, Thiazole synthase (Q39KA4; by sequence model)
- Burkholderia mallei (strain ATCC 23344): thiG, Thiazole synthase (Q62GC6; by sequence model)
- Burkholderia pseudomallei (strain 1710b): thiG, Thiazole synthase (Q3JMY2; by sequence model)
- Burkholderia pseudomallei (strain K96243): thiG, Thiazole synthase (Q63Q73; by sequence model)
- Burkholderia thailandensis (strain ATCC 700388 / DSM 13276 / CCUG 48851 / CIP 106301 / E264): thiG, Thiazole synthase (Q2SU89; by sequence model)
- Campylobacter jejuni (strain RM1221): thiG, Thiazole synthase (Q5HU56; by sequence model)
- Campylobacter jejuni subsp. doylei (strain ATCC BAA-1458 / RM4099 / 269.97): thiG, Thiazole synthase (A7H2Z6; by sequence model)
- Campylobacter jejuni subsp. jejuni serotype O:2 (strain ATCC 700819 / NCTC 11168): thiG, Thiazole synthase (Q9PNP6; by sequence model)
- Campylobacter jejuni subsp. jejuni serotype O:23/36 (strain 81-176): thiG, Thiazole synthase (A1W035; by sequence model)
- Campylobacter jejuni subsp. jejuni serotype O:6 (strain 81116 / NCTC 11828): thiG, Thiazole synthase (A8FM94; by sequence model)
- Caulobacter sp. (strain K31): thiG, Thiazole synthase (B0SXB0; by sequence model)
- Caulobacter vibrioides (strain ATCC 19089 / CIP 103742 / CB 15) (Caulobacter crescentus): thiG, Thiazole synthase (Q9A746; by sequence model)
- Caulobacter vibrioides (strain NA1000 / CB15N) (Caulobacter crescentus): thiG, Thiazole synthase (B8GWN0; by sequence model)
- Cellvibrio japonicus (strain Ueda107) (Pseudomonas fluorescens subsp. cellulosa): thiG, Thiazole synthase (B3PIG8; by sequence model)
- Chlorobaculum parvum (strain DSM 263 / NCIMB 8327) (Chlorobium vibrioforme subsp. thiosulfatophilum): thiG, Thiazole synthase (B3QMD7; by sequence model)
- Chlorobaculum tepidum (strain ATCC 49652 / DSM 12025 / NBRC 103806 / TLS) (Chlorobium tepidum): thiG, Thiazole synthase (Q8KEJ1; by sequence model)
- Chlorobium chlorochromatii (strain CaD3): thiG, Thiazole synthase (Q3AR47; by sequence model)
- Chlorobium limicola (strain DSM 245 / NBRC 103803 / 6330): thiG, Thiazole synthase (B3EH68; by sequence model)
- Chlorobium phaeobacteroides (strain BS1): thiG, Thiazole synthase (B3EK52; by sequence model)
- Chlorobium phaeobacteroides (strain DSM 266 / SMG 266 / 2430): thiG, Thiazole synthase (A1BEF7; by sequence model)
- Chlorobium phaeovibrioides (strain DSM 265 / 1930) (Prosthecochloris vibrioformis (strain DSM 265)): thiG, Thiazole synthase (A4SFW2; by sequence model)
- Chloroherpeton thalassium (strain ATCC 35110 / GB-78): thiG, Thiazole synthase (B3QUZ7; by sequence model)
- Chromobacterium violaceum (strain ATCC 12472 / DSM 30191 / JCM 1249 / CCUG 213 / NBRC 12614 / NCIMB 9131 / NCTC 9757 / MK): thiG, Thiazole synthase (Q7NRL4; by sequence model)
- Citrifermentans bemidjiense (strain ATCC BAA-1014 / DSM 16622 / JCM 12645 / Bem) (Geobacter bemidjiensis): thiG, Thiazole synthase (B5ED95; by sequence model)
- Citrobacter koseri (strain ATCC BAA-895 / CDC 4225-83 / SGSC4696): thiG, Thiazole synthase (A8AKT3; by sequence model)
- Clostridioides difficile (strain 630) (Peptoclostridium difficile): thiG, Thiazole synthase (Q186R1; by sequence model)
- Clostridium acetobutylicum (strain ATCC 824 / DSM 792 / JCM 1419 / IAM 19013 / LMG 5710 / NBRC 13948 / NRRL B-527 / VKM B-1787 / 2291 / W): thiG, Thiazole synthase (P58262; by sequence model)
- Clostridium beijerinckii (strain ATCC 51743 / NCIMB 8052) (Clostridium acetobutylicum): thiG, Thiazole synthase (A6LTL5; by sequence model)
- Clostridium kluyveri (strain ATCC 8527 / DSM 555 / NBRC 12016 / NCIMB 10680 / K1): thiG, Thiazole synthase (A5N8P8; by sequence model)
- Clostridium perfringens (strain 13 / Type A): thiG, Thiazole synthase (Q8XK02; by sequence model)
- Clostridium perfringens (strain ATCC 13124 / DSM 756 / JCM 1290 / NCIMB 6125 / NCTC 8237 / Type A): thiG, Thiazole synthase (Q0TQ02; by sequence model)
- Clostridium perfringens (strain SM101 / Type A): thiG, Thiazole synthase (Q0SSM0; by sequence model)
- Clostridium tetani (strain Massachusetts / E88): thiG, Thiazole synthase (Q893R2; by sequence model)
- Colwellia psychrerythraea (strain 34H / ATCC BAA-681) (Vibrio psychroerythus): thiG, Thiazole synthase (Q48A93; by sequence model)
- Corynebacterium aurimucosum (strain ATCC 700975 / DSM 44827 / CIP 107346 / CN-1) (Corynebacterium nigricans): thiG, Thiazole synthase (C3PH66; by sequence model)
- Corynebacterium diphtheriae (strain ATCC 700971 / NCTC 13129 / Biotype gravis): thiG, Thiazole synthase (Q6NKI6; by sequence model)
- Corynebacterium efficiens (strain DSM 44549 / YS-314 / AJ 12310 / JCM 11189 / NBRC 100395): thiG, Thiazole synthase (Q8FP52; by sequence model)
- Corynebacterium glutamicum (strain ATCC 13032 / DSM 20300 / JCM 1318 / BCRC 11384 / CCUG 27702 / LMG 3730 / NBRC 12168 / NCIMB 10025 / NRRL B-2784 / 534): thiG, Thiazole synthase (Q8NNY6; by sequence model)
- Corynebacterium glutamicum (strain R): thiG, Thiazole synthase (A4QFA8; by sequence model)
- Corynebacterium jeikeium (strain K411): thiG, Thiazole synthase (Q4JVZ5; by sequence model)
- Corynebacterium urealyticum (strain ATCC 43042 / DSM 7109): thiG, Thiazole synthase (B1VH27; by sequence model)
- Coxiella burnetii (strain CbuG_Q212) (Coxiella burnetii (strain Q212)): thiG, Thiazole synthase (B6J1X5; by sequence model)
- Coxiella burnetii (strain CbuK_Q154) (Coxiella burnetii (strain Q154)): thiG, Thiazole synthase (B6J5W6; by sequence model)
- Coxiella burnetii (strain Dugway 5J108-111): thiG, Thiazole synthase (A9KGN4; by sequence model)
- Coxiella burnetii (strain RSA 331 / Henzerling II): thiG, Thiazole synthase (A9NB65; by sequence model)
- Coxiella burnetii (strain RSA 493 / Nine Mile phase I): thiG, Thiazole synthase (Q83EI7; by sequence model)
- Cronobacter sakazakii (strain ATCC BAA-894) (Enterobacter sakazakii): thiG, Thiazole synthase (A7MQQ2; by sequence model)
- Cupriavidus metallidurans (strain ATCC 43123 / DSM 2839 / NBRC 102507 / CH34) (Ralstonia metallidurans): thiG, Thiazole synthase (Q1LS25; by sequence model)
- Cupriavidus necator (strain ATCC 17699 / DSM 428 / KCTC 22496 / NCIMB 10442 / H16 / Stanier 337) (Ralstonia eutropha): thiG, Thiazole synthase (Q0KF31; by sequence model)
- Cupriavidus pinatubonensis (strain JMP 134 / LMG 1197) (Cupriavidus necator (strain JMP 134)): thiG, Thiazole synthase (Q476U3; by sequence model)
- Cupriavidus taiwanensis (strain DSM 17343 / BCRC 17206 / CCUG 44338 / CIP 107171 / LMG 19424 / R1) (Ralstonia taiwanensis (strain LMG 19424)): thiG, Thiazole synthase (B2AGF6; by sequence model)
- Cutibacterium acnes (strain DSM 16379 / KPA171202) (Propionibacterium acnes): thiG, Thiazole synthase (Q6AAE4; by sequence model)
- Cyanidioschyzon merolae (strain NIES-3377 / 10D) (Unicellular red alga): thiG, Thiazole synthase (Q85G31; by sequence model)
- Cyanidium caldarium (Red alga): thiG, Thiazole synthase (O19915; by sequence model)
- Cytophaga hutchinsonii (strain ATCC 33406 / DSM 1761 / CIP 103989 / NBRC 15051 / NCIMB 9469 / D465): thiG, Thiazole synthase (Q11YI1; by sequence model)
- Dechloromonas aromatica (strain RCB): thiG, Thiazole synthase (Q478Z2; by sequence model)
- Deinococcus geothermalis (strain DSM 11300 / CIP 105573 / AG-3a): thiG, Thiazole synthase (Q1IX18; by sequence model)
- Deinococcus radiodurans (strain ATCC 13939 / DSM 20539 / JCM 16871 / CCUG 27074 / LMG 4051 / NBRC 15346 / NCIMB 9279 / VKM B-1422 / R1): thiG, Thiazole synthase (Q9RYY1; by sequence model)
- Desulforamulus reducens (strain ATCC BAA-1160 / DSM 100696 / MI-1) (Desulfotomaculum reducens): thiG, Thiazole synthase (A4J0M0; by sequence model)
- Desulfotalea psychrophila (strain LSv54 / DSM 12343): thiG, Thiazole synthase (Q6AMF7; by sequence model)
- Ectopseudomonas mendocina (strain ymp) (Pseudomonas mendocina): thiG, Thiazole synthase (A4XZZ8; by sequence model)
- Ehrlichia sennetsu (strain ATCC VR-367 / Miyayama) (Neorickettsia sennetsu): thiG, Thiazole synthase (Q2GDS9; by sequence model)
- Emiliania huxleyi (Coccolithophore) (Pontosphaera huxleyi): thiG, Thiazole synthase (Q4G387; by sequence model)
- Enterobacter sp. (strain 638): thiG, Thiazole synthase (A4W5B3; by sequence model)
- Erwinia amylovora (Fire blight bacteria): thiG, Thiazole synthase (Q9F812; by sequence model)
- Erwinia pyrifoliae (strain DSM 12162 / Ep1/96): thiG, Thiazole synthase (Q8GEI4; by sequence model)
- Erwinia tasmaniensis (strain DSM 17950 / CFBP 7177 / CIP 109463 / NCPPB 4357 / Et1/99): thiG, Thiazole synthase (B2VD79; by sequence model)
- Escherichia coli (strain 55989 / EAEC): thiG, Thiazole synthase (B7LA84; by sequence model)
- Escherichia coli (strain ATCC 8739 / DSM 1576 / NBRC 3972 / NCIMB 8545 / WDCM 00012 / Crooks): thiG, Thiazole synthase (B1IUQ7; by sequence model)
- Escherichia coli (strain K12 / DH10B): thiG, Thiazole synthase (B1XBZ3; by sequence model)
- Escherichia coli (strain K12 / MC4100 / BW2952): thiG, Thiazole synthase (C5A0T1; by sequence model)
- Escherichia coli (strain K12): thiG, Thiazole synthase (P30139)
- Escherichia coli (strain SE11): thiG, Thiazole synthase (B6I5K1; by sequence model)
- Escherichia coli O127:H6 (strain E2348/69 / EPEC): thiG, Thiazole synthase (B7UPE5; by sequence model)
- Escherichia coli O139:H28 (strain E24377A / ETEC): thiG, Thiazole synthase (A7ZUK5; by sequence model)
- Escherichia coli O157:H7: thiG, Thiazole synthase (P58263; by sequence model)
- Escherichia coli O17:K52:H18 (strain UMN026 / ExPEC): thiG, Thiazole synthase (B7NFT1; by sequence model)
- Escherichia coli O45:K1 (strain S88 / ExPEC): thiG, Thiazole synthase (B7MIX6; by sequence model)
- Escherichia coli O6:H1 (strain CFT073 / ATCC 700928 / UPEC): thiG, Thiazole synthase (Q8FB81; by sequence model)
- Escherichia coli O6:K15:H31 (strain 536 / UPEC): thiG, Thiazole synthase (Q0TA75; by sequence model)
- Escherichia coli O7:K1 (strain IAI39 / ExPEC): thiG, Thiazole synthase (B7NRS3; by sequence model)
- Escherichia coli O8 (strain IAI1): thiG, Thiazole synthase (B7M738; by sequence model)
- Escherichia coli O81 (strain ED1a): thiG, Thiazole synthase (B7N2J2; by sequence model)
- Escherichia coli O9:H4 (strain HS): thiG, Thiazole synthase (A8A790; by sequence model)
- Escherichia fergusonii (strain ATCC 35469 / DSM 13698 / CCUG 18766 / IAM 14443 / JCM 21226 / LMG 7866 / NBRC 102419 / NCTC 12128 / CDC 0568-73): thiG, Thiazole synthase (B7LUL2; by sequence model)
- Exiguobacterium artemiae (strain DSM 17290 / CCUG 55495 / CIP 109462 / JCM 13490 / 255-15) (Exiguobacterium sibiricum): thiG, Thiazole synthase (B1YES2; by sequence model)
- Flavobacterium psychrophilum (strain ATCC 49511 / DSM 21280 / CIP 103535 / JIP02/86): thiG, Thiazole synthase (A6GWS0; by sequence model)
- Frankia casuarinae (strain DSM 45818 / CECT 9043 / HFP020203 / CcI3): thiG, Thiazole synthase (Q2J8F9; by sequence model)
- Fusobacterium nucleatum subsp. nucleatum (strain ATCC 25586 / DSM 15643 / BCRC 10681 / CIP 101130 / JCM 8532 / KCTC 2640 / LMG 13131 / VPI 4355): thiG, Thiazole synthase (Q8RI63; by sequence model)
- Geobacillus kaustophilus (strain HTA426): thiG, Thiazole synthase (Q5L2C0; by sequence model)
- Geobacillus sp. (strain WCH70): thiG, Thiazole synthase (C5D6J1; by sequence model)
- Geobacillus thermodenitrificans (strain NG80-2): thiG, Thiazole synthase (A4IKR6; by sequence model)
- Geobacter metallireducens (strain ATCC 53774 / DSM 7210 / GS-15): thiG, Thiazole synthase (Q39RH2; by sequence model)
- Geobacter sp. (strain M21): thiG, Thiazole synthase (C6E0C4; by sequence model)
- Geobacter sulfurreducens (strain ATCC 51573 / DSM 12127 / PCA): thiG, Thiazole synthase (Q74FL9; by sequence model)
- Geotalea uraniireducens (strain Rf4) (Geobacter uraniireducens): thiG, Thiazole synthase (A5G7P4; by sequence model)
- Gillisella ampelina (strain ATCC BAA-846 / DSM 112012 / S4) (Agrobacterium vitis): thiG, Thiazole synthase (B9K256; by sequence model)
- Gloeobacter violaceus (strain ATCC 29082 / PCC 7421): thiG, Thiazole synthase (Q7NJM5; by sequence model)
- Gluconacetobacter diazotrophicus (strain ATCC 49037 / DSM 5601 / CCUG 37298 / CIP 103539 / LMG 7603 / PAl5): thiG, Thiazole synthase (A9HI56; by sequence model)
- Gluconobacter oxydans (strain 621H) (Gluconobacter suboxydans): thiG, Thiazole synthase (Q5FNT5; by sequence model)
- Gracilaria tenuistipitata var. liui (Red alga): thiG, Thiazole synthase (Q6B924; by sequence model)
- Hahella chejuensis (strain KCTC 2396): thiG, Thiazole synthase (Q2SQL5; by sequence model)
- Halalkalibacterium halodurans (strain ATCC BAA-125 / DSM 18197 / FERM 7344 / JCM 9153 / C-125) (Bacillus halodurans): thiG, Thiazole synthase (Q9KCY6; by sequence model)
- Helicobacter hepaticus (strain ATCC 51449 / 3B1): thiG, Thiazole synthase (Q7VF28; by sequence model)
- Heliobacterium modesticaldum (strain ATCC 51547 / Ice1): thiG, Thiazole synthase (B0TG92; by sequence model)
- Hydrogenovibrio crunogenus (strain DSM 25203 / XCL-2) (Thiomicrospira crunogena): thiG, Thiazole synthase (Q31JD2; by sequence model)
- Idiomarina loihiensis (strain ATCC BAA-735 / DSM 15497 / L2-TR): thiG, Thiazole synthase (Q5R146; by sequence model)
- Klebsiella pneumoniae subsp. pneumoniae (strain ATCC 700721 / MGH 78578): thiG, Thiazole synthase (A6TGP7; by sequence model)
- Klebsiella variicola (strain 342) (Klebsiella pneumoniae): thiG, Thiazole synthase (B5XYE8; by sequence model)
- Legionella pneumophila (strain Corby): thiG, Thiazole synthase (A5IC64; by sequence model)
- Legionella pneumophila (strain Lens): thiG, Thiazole synthase (Q5WWJ5; by sequence model)
- Legionella pneumophila (strain Paris): thiG, Thiazole synthase (Q5X4Z5; by sequence model)
- Macrococcoides caseolyticum (strain JCSC5402) (Macrococcus caseolyticus): thiG, Thiazole synthase (B9E9B4; by sequence model)
- Magnetococcus marinus (strain ATCC BAA-1437 / JCM 17883 / MC-1): thiG, Thiazole synthase (A0L5E8; by sequence model)
- Maricaulis maris (strain MCS10) (Caulobacter maris): thiG, Thiazole synthase (Q0AQ76; by sequence model)
- Marinomonas sp. (strain MWYL1): thiG, Thiazole synthase (A6VXY2; by sequence model)
- Mesorhizobium japonicum (strain LMG 29417 / CECT 9101 / MAFF 303099) (Mesorhizobium loti (strain MAFF 303099)): thiG, Thiazole synthase (Q98AZ6; by sequence model)
